Transcription factor: POU6F2 (POU class 6 homeobox 2)
Species: Homo sapiens
Database: HTRIdb
Content: experimentally verified transcription factor binding to human genes, grouped by technique and paper

Chromatin Immunoprecipitation, PMID 19340300 (1):
CDKN2A
